microRNA: hsa-miR-1236-5p
Species: Mus musculus
Database: miRTarBase
Content: experimentally tested microRNA to target interactions; genes are those of the organism named

Weak evidence from HITS-CLIP聽, PMID 24038734 (1):
Igfbp4
